EC 3.2.1.207: mannosyl-oligosaccharide alpha-1,3-glucosidase (BRENDA) (part 1 of 3)
MetaCyc pathways: protein N-glycosylation processing phase (endoplasmic reticulum, yeast); protein N-glycosylation processing phase (plants and animals); starch degradation I
KEGG pathways: N-Glycan biosynthesis; Starch and sucrose metabolism

Protein in Rattus norvegicus: studied in [Strous 1987, Hino 1985, Burns 1982, Grinna 1980, Alonso 1993a, Santa-Cecilia 1991, Alonso 1993b, Takeuchi 1990, Alonso 1991, Trombetta 2001, Hirano 2000, Hakamata 2004, Gamberucci 2006, Totani 2008, Totani 2006, Bosis 2008, Stigliano 2009, Miyagawa 2010, Takeda 2010a, Ziak 2001, Takeda 2010b, Cumpstey 2011]; two isoforms derived by alternative spicing, isofoms 2 contains a 22 amino acid insert [Roth 2003]
Reaction and mechanism in Rattus norvegicus: Glc2Man9GlcNAc2-[protein] + H2O = GlcMan9GlcNAc2-[protein] + beta-D-glucopyranose (Glc2Man9GlcNAc2 + H2O = Man9GlcNAc2 + glucose) [Burns 1982, Grinna 1980]
Natural substrates and products in Rattus norvegicus: Glc2Man9GlcNAc2 + H2O -> Man9GlcNAc2 + alpha-D-glucose [Hino 1985, Burns 1982, Grinna 1980, Roth 2003, Hirano 2000]; Glc2Man9GlcNAc2 + H2O -> Man9GlcNAc2 + alpha-D-glucose (removal of glucose residues allows newly synthesized glycoproteins to interact with calnexin and calreticulin, that are part of the chaperone mechanism) [Trombetta 2001]; Glc2Man9GlcNAc2 + H2O -> Man9GlcNAc2 + alpha-D-glucose (processing of asparagine-linked oligosaccharides) [Hakamata 2004]; Glc2Man9GlcNAc2 (G2M9)-protein + H2O -> ? (glucosidase II plays a key role in glycoprotein processing in the endoplasmic reticulum. This enzyme trims two alpha-1,3-linked glucose residues, Glcalpha1,3Glc (cleavage 1) and Glcalpha1,3Man (cleavage 2) from high-mannose type Glc2Man9GlcNAc2 (G2M9)-proteins. A crowded milieu that contains bovine serum albumin greatly enhances the second trimming step (cleavage 2), which deglucosylates Glc1Man9GlcNAc2, but not the first trimming step (cleavage 1), which removes the terminal glucose residue from Glc2Man9GlcNAc2) [Totani 2008]; Glc2Man9GlcNAc2 + H2O -> GlcMan9GlcNAc2 + D-glucopyranose [Stigliano 2009]; GlcMan9GlcNAc2 + H2O -> Man9GlcNAc2 + D-glucopyranose [Stigliano 2009]; the enzyme heterodimer is required to efficiently deglucosylate the physiological substrates G2M9 and G1M9 [Stigliano 2009]
Substrates and products in Rattus norvegicus: Glc2Man9GlcNAc2 + 2 H2O -> Man9GlcNAc2 + 2 D-glucose [Hino 1985, Burns 1982, Grinna 1980]; 4-nitrophenyl alpha-D-glucopyranoside + H2O -> 4-nitrophenol + D-glucose [Burns 1982, Trombetta 2001, Hakamata 2004, Totani 2008, Totani 2006]; maltose + H2O -> alpha-D-glucose + D-glucose [Burns 1982]; maltose + H2O -> alpha-D-glucose + 1,5-anhydrofructose (product: 1,5-anhydrofructose is produced as a side product) [Hirano 2000]; p-nitrophenyl-2-deoxy-alpha-D-glucopyranoside + H2O -> p-nitrophenol + 2-deoxy-alpha-D-glucose (very effective substrate, other deoxy derivatives are not hydrolyzed) [Hakamata 2004]; 4-methylumbelliferyl-alpha-D-glucoside + H2O -> 4-methylumbelliferone + alpha-D-glucose [Gamberucci 2006]; 4-nitrophenyl alpha-D-glucopyranoside + H2O -> 4-nitrophenol + alpha-D-glucopyranose [Gamberucci 2006]; synthetic high-mannose-type glycan + H2O -> ? [Totani 2006]; Glc2Man7GlcNAc2 + H2O -> GlcMan7GlcNAc2 + D-glucose [Bosis 2008]; Glc2Man9GlcNAc2 + H2O -> GlcMan9GlcNAc2 + D-glucose [Bosis 2008]; GlcMan7GlcNAc2 + H2O -> Man7GlcNAc2 + D-glucose [Bosis 2008]; GlcMan9GlcNAc2 + H2O -> Man9GlcNAc2 + D-glucose [Bosis 2008]; kinetic model for the interaction of glucosidase with calnexin/calreticulin [Bosis 2008]; 4-nitrophenyl alpha-D-glucopyranoside + H2O -> 4-nitrophenol + D-glucopyranose (the GIIbeta subunit is not required for GIIalpha activity toward the substrate) [Stigliano 2009]; Glc2Man9GlcNAc2 + H2O -> GlcMan9GlcNAc2 + D-glucopyranose (i.e. G1M9, alpha-mannosidase-treated glycan from jack bean, structure, overview) [Stigliano 2009]; GlcMan9GlcNAc2 + H2O -> Man9GlcNAc2 + D-glucopyranose (i.e. G2M9, alpha-mannosidase-treated glycan from jack bean, structure, overview) [Stigliano 2009]; the interaction of the mannose 6-phosphate receptor homologous domain present in GIIbeta with mannoses in the B and/or C arms of the glycans mediates glycan hydrolysis enhancement [Stigliano 2009]; GlcNAcalpha(1->3)GlcNAcalpha(1->3)Manalpha(1->2)Manalpha(1->2)Manalpha(1->3)[Manalpha(1->2)Manalpha(1->6)[Manalpha(1->2)Manalpha(1->3)]Manalpha(1->6)]Manbeta(1->4)GlcNAcbeta(1->4)GlcNAc + H2O -> GlcNAcalpha(1->3)Manalpha(1->2)Manalpha(1->2)Manalpha(1->3)[Manalpha(1->2)Manalpha(1->6)[Manalpha(1->2)Manalpha(1->3)]Manalpha(1->6)]Manbeta(1->4)GlcNAcbeta(1->4)GlcNAc + D-glucose [Miyagawa 2010]; GlcNAcalpha(1->3)Manalpha(1->2)Manalpha(1->2)Manalpha(1->3)[Manalpha(1->2)Manalpha(1->6)[Manalpha(1->2)Manalpha(1->3)]Manalpha(1->6)]Manbeta(1->4)GlcNAcbeta(1->4)GlcNAc + H2O -> Manalpha(1->2)Manalpha(1->2)Manalpha(1->3)[Manalpha(1->2)Manalpha(1->6)[Manalpha(1->2)Manalpha(1->3)]Manalpha(1->6)]Manbeta(1->4)GlcNAcbeta(1->4)GlcNAc + D-glucose [Miyagawa 2010]
Substrates and products in Rattus norvegicus: GlcNAcalpha(1->3)GlcNAcalpha(1->3)Manalpha(1->2)Manalpha(1->2)Manalpha(1->3)[Manalpha(1->2)Manalpha(1->6)[Manalpha(1->2)Manalpha(1->3)]Manalpha(1->6)]Manbeta(1->4)GlcNAcbeta(1->4)GlcNAc-Gly-BODIPY + H2O -> GlcNAcalpha(1->3)Manalpha(1->2)Manalpha(1->2)Manalpha(1->3)[Manalpha(1->2)Manalpha(1->6)[Manalpha(1->2)Manalpha(1->3)]Manalpha(1->6)]Manbeta(1->4)GlcNAcbeta(1->4)GlcNAc-Gly-BODIPY + D-glucose [Takeda 2010a]; GlcNAcalpha(1->3)Manalpha(1->2)Manalpha(1->2)Manalpha(1->3)[Manalpha(1->2)Manalpha(1->6)[Manalpha(1->2)Manalpha(1->3)]Manalpha(1->6)]Manbeta(1->4)GlcNAcbeta(1->4)GlcNAc-Gly-BODIPY + H2O -> Manalpha(1->2)Manalpha(1->2)Manalpha(1->3)[Manalpha(1->2)Manalpha(1->6)[Manalpha(1->2)Manalpha(1->3)]Manalpha(1->6)]Manbeta(1->4)GlcNAcbeta(1->4)GlcNAc-Gly-BODIPY + D-glucose [Takeda 2010a]; Glc2Man9GlcNAc2 + H2O -> GlcMan9GlcNAc2 + beta-D-glucopyranose [Takeda 2010b, Cumpstey 2011]; GlcMan9GlcNAc2 + H2O -> Man9GlcNAc2 + beta-D-glucopyranose [Takeda 2010b, Cumpstey 2011]
Activators (+) in Rattus norvegicus: 2-deoxy-D-glucose (activation substrate p-nitrophenyl-alpha-D-glucoside) [Burns 1982]; calreticulin (75 micromol, conversion of Glc2Man7-residue to Glc1Man7-residue) [Bosis 2008]; calreticulin (in higher concentrations faster hydrolysis of Glc2Man9-residue) [Bosis 2008]; GlcMan9GlcNAc2 (faster reaction) [Bosis 2008]; the interaction of the mannose 6-phosphate receptor homologous domain present in GIIbeta with mannoses in the B and/or C arms of the glycans mediates glycan hydrolysis enhancement [Stigliano 2009]
Inhibitors (-) in Rattus norvegicus: D-glucono-1,5-lactone [Burns 1982]; glucose [Burns 1982]; glycerol [Burns 1982]; maltose [Burns 1982]; p-chloromercuribenzenesulfonate [Burns 1982]; Tris [Burns 1982]; bromoconduritol (binds to the low- but not high-affinity site for maltose and p-nitrophenyl-alpha-D-glucoside) [Alonso 1993a]; 2-propanol [Santa-Cecilia 1991]; Ca2+ [Santa-Cecilia 1991]; ethanol [Santa-Cecilia 1991]; isobutanol [Santa-Cecilia 1991]; methanol [Santa-Cecilia 1991]; Mg2+ [Santa-Cecilia 1991]; n-butanol [Santa-Cecilia 1991]; n-Propanol [Santa-Cecilia 1991]; NH4+ [Santa-Cecilia 1991]; 1-deoxynojirimycin [Takeuchi 1990, Hirano 2000]; nigerose [Takeuchi 1990]; validamine [Takeuchi 1990]; valienamine [Takeuchi 1990]; valiolamine [Takeuchi 1990]; castanospermine [Hirano 2000, Takeda 2010a, Takeda 2010b]; 2,6-anhydro-1-benzamide-D-glycero-D-ido-heptitol [Hakamata 2004]; epicatechin gallate [Gamberucci 2006]; epigallocatechin [Gamberucci 2006]; epigallocatechin gallate [Gamberucci 2006]; gallocatechin [Gamberucci 2006]; gallocatechin gallate [Gamberucci 2006]; N-butyldeoxynojirimycin [Gamberucci 2006]; propyl gallate [Gamberucci 2006]; calreticulin (slower hydrolysis of Glc1Man9-residue to Glc0Man9-residue) [Bosis 2008]; Man7GlcNAc2 [Bosis 2008]; Man9GlcNAc2 [Bosis 2008]; bromoconduritol (i.e. 6-bromo-3,4,5-trihydroxycyclohex-1-ene. In the presence of 0.3 mM bromoconduritol the cleavage-2 is strongly inhibited (the consumption of Glc1Man9GlcNAc2 is less than 10% even after 24 h). The consumption of Glc2Man9GlcNAc2 is about 20% after 1 h, while that in the absence of bromoconduritol is about 70%. For the cleavage-1, the extent of inhibition increases as the preincubation time elongates. The binding of bromoconduritol to glucosidase-II is an irreversible and slow process) [Takeda 2010a]; deoxynojirimycin [Takeda 2010a, Takeda 2010b]; bromoconduritol (i.e. 6-bromo-3,4,5-trihydroxycyclohex-1-ene, inhibits both cleavage activities of glucosidase II. The inhibitory activity toward cleavage-2, i.e. cleavage of the second of two alpha1->3 linked Glc residues, is 6fold higher than that toward cleavage-1, i.e. removal of the penultimate Glc residue to generate Glc1Man9GlcNAc2. Inhibition is irreversible) [Takeda 2010b]; (1S,2S,3R,6S)-6-[[(2R,3S,4S,5R,6S)-3,5-dihydroxy-2-(hydroxymethyl)-6-methoxyoxan-4-yl]amino]-4-(hydroxymethyl)cyclohex-4-ene-1,2,3-triol (valienamine-derived N1->3-linked pseudosaccharide) [Cumpstey 2011]; (1S,2S,3R,6S)-6-[[(2R,3S,4S,5S,6S)-3,5-dihydroxy-2-(hydroxymethyl)-6-methoxyoxan-4-yl]amino]-4-(hydroxymethyl)cyclohex-4-ene-1,2,3-triol (valienamine-derived N1->3-linked pseudosaccharide) [Cumpstey 2011]
Ki in Rattus norvegicus: 0.002027 mM for gallocatechin gallate (37°C, hydrolysis of 4-methylumbelliferyl-alpha-D-glucoside) [Gamberucci 2006]; 0.002247 mM for N-butyldeoxynojirimycin (37°C, hydrolysis of 4-nitrophenyl alpha-D-glucopyranoside) [Gamberucci 2006]; 0.002545 mM for gallocatechin gallate (37°C, hydrolysis of 4-nitrophenyl alpha-D-glucopyranoside) [Gamberucci 2006]; 0.00519 mM for N-butyldeoxynojirimycin (37°C, hydrolysis of 4-methylumbelliferyl-alpha-D-glucoside) [Gamberucci 2006]; 0.008763 mM for epicatechin gallate (37°C, hydrolysis of 4-methylumbelliferyl-alpha-D-glucoside) [Gamberucci 2006]; 0.0131 mM for epicatechin gallate (37°C, hydrolysis of 4-nitrophenyl alpha-D-glucopyranoside) [Gamberucci 2006]; 0.02948 mM for epigallocatechin gallate (37°C, hydrolysis of 4-methylumbelliferyl-alpha-D-glucoside) [Gamberucci 2006]; 0.03281 mM for epigallocatechin gallate (37°C, hydrolysis of 4-nitrophenyl alpha-D-glucopyranoside) [Gamberucci 2006]; 0.03628 mM for propyl gallate (37°C, hydrolysis of 4-methylumbelliferyl-alpha-D-glucoside) [Gamberucci 2006]; 0.04312 mM for propyl gallate (37°C, hydrolysis of 4-nitrophenyl alpha-D-glucopyranoside) [Gamberucci 2006]; 0.06815 mM for epigallocatechin (37°C, hydrolysis of 4-methylumbelliferyl-alpha-D-glucoside) [Gamberucci 2006]; 0.07062 mM for gallocatechin (37°C, hydrolysis of 4-nitrophenyl alpha-D-glucopyranoside) [Gamberucci 2006]; 0.07599 mM for epigallocatechin (37°C, hydrolysis of 4-nitrophenyl alpha-D-glucopyranoside) [Gamberucci 2006]; 0.07893 mM for gallocatechin (37°C, hydrolysis of 4-methylumbelliferyl-alpha-D-glucoside) [Gamberucci 2006]
IC50 in Rattus norvegicus: 4 mM for Man7GlcNAc2 [Bosis 2008]; 40 mM for Man9GlcNAc2 [Bosis 2008]; 0.00082 mM for deoxynojirimycin (inhibitory activity of inhibitor against the cleavage-1 reaction, in 10 mM HEPES (pH 7.4), at 37°C) [Takeda 2010a]; 0.0011 mM for castanospermine (inhibitory activity of inhibitor against the cleavage-2 reaction, in 10 mM HEPES (pH 7.4), at 37°C) [Takeda 2010a]; 0.0013 mM for castanospermine (inhibitory activity of inhibitor against the cleavage-1 reaction, in 10 mM HEPES (pH 7.4), at 37°C) [Takeda 2010a]; 0.0112 mM for deoxynojirimycin (inhibitory activity of inhibitor against the cleavage-2 reaction, in 10 mM HEPES (pH 7.4), at 37°C) [Takeda 2010a]; 0.041 mM for bromoconduritol (inhibitory activity of inhibitor against the cleavage-2 reaction, in 10 mM HEPES (pH 7.4), at 37°C) [Takeda 2010a]; 0.2616 mM for bromoconduritol (inhibitory activity of inhibitor against the cleavage-1 reaction, in 10 mM HEPES (pH 7.4), at 37°C) [Takeda 2010a]; 0.001 mM for castanospermine (cleavage-1, pH 7.4, 37°C) [Takeda 2010b]; 0.001 mM for castanospermine (cleavage-2, pH 7.4, 37°C) [Takeda 2010b]; 0.008 mM for deoxynojirimycin (cleavage-1, pH 7.4, 37°C) [Takeda 2010b]; 0.011 mM for deoxynojirimycin (cleavage-2, pH 7.4, 37°C) [Takeda 2010b]; 0.041 mM for bromoconduritol (cleavage-2, pH 7.4, 37°C) [Takeda 2010b]; 0.262 mM for bromoconduritol (cleavage-1, pH 7.4, 37°C) [Takeda 2010b]; 0.072 mM for (1S,2S,3R,6S)-6-[[(2R,3S,4S,5R,6S)-3,5-dihydroxy-2-(hydroxymethyl)-6-methoxyoxan-4-yl]amino]-4-(hydroxymethyl)cyclohex-4-ene-1,2,3-triol (cleavage-1, pH not specified in the publication, temperature not specified in the publication) [Cumpstey 2011]; 0.143 mM for (1S,2S,3R,6S)-6-[[(2R,3S,4S,5R,6S)-3,5-dihydroxy-2-(hydroxymethyl)-6-methoxyoxan-4-yl]amino]-4-(hydroxymethyl)cyclohex-4-ene-1,2,3-triol (cleavage-2, pH not specified in the publication, temperature not specified in the publication) [Cumpstey 2011]; 0.236 mM for (1S,2S,3R,6S)-6-[[(2R,3S,4S,5S,6S)-3,5-dihydroxy-2-(hydroxymethyl)-6-methoxyoxan-4-yl]amino]-4-(hydroxymethyl)cyclohex-4-ene-1,2,3-triol (cleavage-2, pH not specified in the publication, temperature not specified in the publication) [Cumpstey 2011]
KM in Rattus norvegicus: 0.85 mM for p-nitrophenyl alpha-D-glucopyranoside [Burns 1982]; 4.8 mM for maltose [Burns 1982]; 1.2 mM for p-nitrophenyl alpha-D-glucopyranoside [Santa-Cecilia 1991]; 0.43 mM for maltose (high-affinity site) [Alonso 1993b]; 57.7 mM for maltose (low-affinity site) [Alonso 1993b]; 0.78 mM for p-nitrophenyl alpha-D-glucopyranoside (high-affinity site) [Alonso 1991]; 481 mM for p-nitrophenyl alpha-D-glucopyranoside (high-affinity site) [Alonso 1991]; 0.76 mM for p-nitrophenyl-2-deoxy-alpha-D-glucopyranoside (pH 6.8, 37°C) [Hakamata 2004]; 0.92 mM for p-nitrophenyl-alpha-D-glucopyranoside (pH 6.8, 37°C) [Hakamata 2004]; 0.0552 mM for 4-methylumbelliferyl-alpha-D-glucoside (37°C) [Gamberucci 2006]; 2.2 mM for 4-nitrophenyl alpha-D-glucopyranoside (37°C) [Gamberucci 2006]; 0.49 mM for N-[[2-carboxy-5-(4-methoxyphenyl)thiophen-3-yl]carbamoyl]-L-tyrosine (Glc2Man7GlcNAc2) [Bosis 2008]; 15-23 mM for N-[[2-carboxy-5-(4-methoxyphenyl)thiophen-3-yl]carbamoyl]-L-tyrosine (Glc2Man9GlcNAc2) [Bosis 2008]
Specific activity in Rattus norvegicus: 0.442 µmol/min/mg (p-nitrophenyl alpha-D-glucopyranoside as substrate) [Hino 1985]; 0.782 µmol/min/mg (active peptide fragment after trypsinization) [Hino 1985]; 0.617 µmol/min/mg (p-nitrophenyl-alpha-D-glucopyranoside as substrate) [Santa-Cecilia 1991]; 0.08 µmol/min/mg (measured with substrate p-nitrophenyl-alpha-D-pyranosile) [Bosis 2008]
Function in Rattus norvegicus: physiological function (glucosidase II plays a key role in glycoprotein biogenesis in the endoplasmic reticulum. It is responsible for the sequential removal of the two innermost glucose residues from the glycan, Glc3Man9GlcNAc2, transferred to Asn residues in proteins. The enzyme participates in the calnexin/calreticulin cycle, it removes the single glucose unit added to folding intermediates and misfolded glycoproteins by the UDP-Glc:glycoprotein glucosyltransferase) [Stigliano 2009]; metabolism (glucosidase-II has a promiscuous activity as a broad specificity hexosidase) [Miyagawa 2010]
Localisation in Rattus norvegicus: soluble [Strous 1987]; microsome [Hino 1985, Burns 1982, Santa-Cecilia 1991, Hirano 2000, Gamberucci 2006]; endoplasmic reticulum [Totani 2008, Bosis 2008, Miyagawa 2010, Takeda 2010a]; endoplasmic reticulum membrane [Stigliano 2009]
Source tissue in Rattus norvegicus: hepatoma cell line [Strous 1987]; liver [Hino 1985, Burns 1982, Grinna 1980, Alonso 1993a, Santa-Cecilia 1991, Takeuchi 1990, Roth 2003, Trombetta 2001, Hirano 2000, Hakamata 2004, Gamberucci 2006, Totani 2008, Totani 2006, Bosis 2008, Stigliano 2009, Miyagawa 2010, Takeda 2010a, Takeda 2010b, Cumpstey 2011]; kidney (embryonic and adult cells) [Roth 2003]; brain (presence of 2 isoforms) [Ziak 2001]; kidney (presence of 2 isoforms) [Ziak 2001]; liver (presence of 2 isoforms) [Ziak 2001]; lung (presence of 2 isoforms) [Ziak 2001]; placenta (presence of 2 isoforms) [Ziak 2001]; spleen (presence of 2 isoforms) [Ziak 2001]; testis (presence of 2 isoforms) [Ziak 2001]
Post-translational modification in Rattus norvegicus: glycoprotein [Strous 1987, Hino 1985]; proteolytic modification [Strous 1987]
Variants in Rattus norvegicus: limited trypsin digestion of the alpha subunit resultes in a fully active fragment of 70000 Da [Trombetta 2001]
Subunits in Rattus norvegicus: tetramer (SDS-PAGE) [Burns 1982]; tetramer (alpha4, 4 * 106000) [Santa-Cecilia 1991]; dimer (alpha, beta, 1 * 110000 + 1 * ?, SDS-PAGE, catalytic alpha subunit and beta subunit of unknown function) [Trombetta 2001]; heterodimer (the enzyme is a heterodimer whose alpha-subunit GIIalpha bears the glycosyl hydrolase active site, whereas its beta-subunit GIIbeta is involved in GIIbeta endoplasmic reticulum retention and folding, but does not efficiently deglucosylate the physiological substrates Glc2Man9GlcNAc2 and Glc1Man9GlcNAc2) [Stigliano 2009]; the interaction of the mannose 6-phosphate receptor homologous domain present in GIIbeta with mannoses in the B and/or C arms of the glycans mediates glycan hydrolysis enhancement [Stigliano 2009]; existence of 2 isoforms with molecular masses of 107000 and 112000 Da in various organs, SDS-PAGE [Ziak 2001]
Molecular weight in Rattus norvegicus: 100000-123000 Da (immunoprecipitation) [Strous 1987]; 100000-123000 Da (SDS-PAGE with mercaptoethanol) [Hino 1985]; 260000-290000 Da (gel electrophoresis, gel filtration) [Burns 1982]; 106000 Da (alpha4, 4 * 106000) [Santa-Cecilia 1991]; 107000 Da (may be a proteolytic degradation product of the 112000 protein) [Santa-Cecilia 1991]; 425000 Da (gel filtration) [Santa-Cecilia 1991]; 110000 Da (alpha, beta, 1 * 110000 + 1 * ?, SDS-PAGE, catalytic alpha subunit and beta subunit of unknown function) [Trombetta 2001]; 161000 Da (analytical ultracentrifugation) [Trombetta 2001]; 110000 Da (SDS-PAGE, a second band corresponds to a molecular weight of 68000 and is supposed to be a proteolytically degraded fragment) [Hirano 2000]
pH optimum in Rattus norvegicus: 6.6-7 (depending on substrate) [Burns 1982]; 6.5-7 (0.75 mM maltose) [Santa-Cecilia 1991]; 6.8 [Santa-Cecilia 1991]; 7-8 (30 mM maltose) [Alonso 1993b]; 7.2 (assay at) [Stigliano 2009]
pH range in Rattus norvegicus: 3-7.5 (citrate/phosphate buffer) [Santa-Cecilia 1991]; 6.8-8.2 (HEPES buffer) [Santa-Cecilia 1991]
Temperature optimum in Rattus norvegicus: 37 °C (incubation time is 10 min) [Bosis 2008]; 37 °C (assay at) [Stigliano 2009]
pH stability in Rattus norvegicus: 6-8 (with 5 mM mercaptoethanol) [Burns 1982]
Thermal stability in Rattus norvegicus: 36 °C [Burns 1982]; 40 °C (inactivation) [Burns 1982]; 40 °C (100% of activity after 30 min, 10 mM potassium phosphate buffer, pH 7, 0.1% Triton X-100, 5 mM 2-mercaptoethanol) [Santa-Cecilia 1991]; 47 °C (47% of activity) [Santa-Cecilia 1991]
Storage in Rattus norvegicus: -70°C, 0.9% NaCl, several months [Hino 1985]; -70°C, 100 mM phosphate buffer, pH 7, 100 mM maltose, 5 mM mercaptoethanol, several weeks [Burns 1982]; 4-6°C, 100 mM phosphate buffer, pH 7, 10% glycerol, 5 mM mercaptoethanol, several days [Burns 1982]; 4°C, 10 mM potassium phosphate buffer, pH 7, 0.1% Triton X-100, 5 mM 2-mercaptoethanol, 14 days [Santa-Cecilia 1991]; 4°C, 10 mM potassium phosphate buffer, pH 7, 0.1% Triton X-100, 5 mM 2-mercaptoethanol, 8 days ethanol treated rats [Santa-Cecilia 1991]; freezing inactivates the enzyme [Santa-Cecilia 1991]
Purification in Rattus norvegicus: native protein and alpha subunit [Trombetta 2001]
Names used in Rattus norvegicus: glucosidase II [Totani 2008, Bosis 2008, Stigliano 2009, Miyagawa 2010, Takeda 2010a]; endoplasmic reticulum glucosidase II [Bosis 2008]; G-II [Miyagawa 2010, Takeda 2010a]; trimming glucosidase II [Ziak 2001]

Protein in Schizosaccharomyces pombe: studied in [D'Alessio 1996, Stigliano 2009, Stigliano 2011, Olson 2013]; gtb1 (Q9USH8) (glucosidase 2 subunit beta) [Olson 2015]; gls2 (Q9US55) (subunit alpha) [Okuyama 2017]
Natural substrates and products in Schizosaccharomyces pombe: Glc2Man9GlcNAc2 + H2O -> GlcMan9GlcNAc2 + D-glucopyranose [Stigliano 2009]; GlcMan9GlcNAc2 + H2O -> Man9GlcNAc2 + D-glucopyranose [Stigliano 2009]; the enzyme heterodimer is required to efficiently deglucosylate the physiological substrates G2M9 and G1M9 [Stigliano 2009]
Substrates and products in Schizosaccharomyces pombe: 4-nitrophenyl alpha-D-glucopyranoside + H2O -> 4-nitrophenol + D-glucopyranose (the GIIbeta subunit is not required for GIIalpha activity toward the substrate) [Stigliano 2009]; Glc2Man9GlcNAc2 + H2O -> GlcMan9GlcNAc2 + D-glucopyranose (i.e. G1M9, alpha-mannosidase-treated glycan from jack bean, structure, overview) [Stigliano 2009]; GlcMan9GlcNAc2 + H2O -> Man9GlcNAc2 + D-glucopyranose (i.e. G2M9, alpha-mannosidase-treated glycan from jack bean, structure, overview) [Stigliano 2009]; the interaction of the mannose 6-phosphate receptor homologous domain present in GIIbeta with mannoses in the B and/or C arms of the glycans mediates glycan hydrolysis enhancement [Stigliano 2009]; GlcNAcalpha(1->3)GlcNAcalpha(1->3)Manalpha(1->2)Manalpha(1->2)Manalpha(1->3)[Manalpha(1->2)Manalpha(1->6)[Manalpha(1->2)Manalpha(1->3)]Manalpha(1->6)]Manbeta(1->4)GlcNAcbeta(1->4)GlcNAc + H2O -> GlcNAcalpha(1->3)Manalpha(1->2)Manalpha(1->2)Manalpha(1->3)[Manalpha(1->2)Manalpha(1->6)[Manalpha(1->2)Manalpha(1->3)]Manalpha(1->6)]Manbeta(1->4)GlcNAcbeta(1->4)GlcNAc + D-glucose [Stigliano 2011]; GlcNAcalpha(1->3)Manalpha(1->2)Manalpha(1->2)Manalpha(1->3)[Manalpha(1->2)Manalpha(1->6)[Manalpha(1->2)Manalpha(1->3)]Manalpha(1->6)]Manbeta(1->4)GlcNAcbeta(1->4)GlcNAc + H2O -> Manalpha(1->2)Manalpha(1->2)Manalpha(1->3)[Manalpha(1->2)Manalpha(1->6)[Manalpha(1->2)Manalpha(1->3)]Manalpha(1->6)]Manbeta(1->4)GlcNAcbeta(1->4)GlcNAc + D-glucose [Stigliano 2011]; interaction of the beta-subunit MRH domain with mannosyl-alpha-(1,2)-mannose, mannose 6-phosphate, mannosyl-N-acetylglucsamine, or glucose 6-phosphate, ligand binding structures, overview [Olson 2013]; GlcMan9GlcNAc + H2O -> D-glucose + Man9GlcNAc [Olson 2015]; Glc2Man9GlcNAc2 + H2O -> GlcMan9GlcNAc2 + D-glucose [Okuyama 2017]; GlcMan9GlcNAc2 + H2O -> Man9GlcNAc2 + D-glucose [Okuyama 2017]; maltohexaose + H2O -> maltopentaose + D-glucose [Okuyama 2017]; maltose + H2O -> 2 D-glucose [Okuyama 2017]; enzyme hydrolyzes alpha-(1->3)- and also alpha-(1->2)-, alpha-(1->4)-, and alpha-(1->6)-glucosidic linkages, and 4-nitrophenyl alpha-D-glucoside [Okuyama 2017]; nigerose + H2O -> 2 D-glucose [Okuyama 2017]
Activators (+) in Schizosaccharomyces pombe: the interaction of the mannose 6-phosphate receptor homologous domain present in GIIbeta with mannoses in the B and/or C arms of the glycans mediates glycan hydrolysis enhancement [Stigliano 2009]
Inhibitors (-) in Schizosaccharomyces pombe: 1-deoxynojirimycin [Stigliano 2011]; Ca2+ (40 mM, 63% loss of activity) [Okuyama 2017]; NaCl, NaH2PO4, Na2SO4, NaNO3, KCl, MgCl2, or EDTA up to 40 mM do not affect activity [Okuyama 2017]
KM in Schizosaccharomyces pombe: 2.13 mM for nigerose (pH 6.5, 30°C) [Okuyama 2017]; 15.3 mM for maltohexaose (pH 6.5, 30°C) [Okuyama 2017]; 18 mM for maltose (pH 6.5, 30°C) [Okuyama 2017]
kcat in Schizosaccharomyces pombe: 0.102 s-1 for nigerose (pH 6.5, 30°C) [Okuyama 2017]; 0.109 s-1 for maltohexaose (pH 6.5, 30°C) [Okuyama 2017]; 0.241 s-1 for maltose (pH 6.5, 30°C) [Okuyama 2017]
kcat/KM in Schizosaccharomyces pombe: 7.15 mM-1 s-1 for maltohexaose (pH 6.5, 30°C) [Okuyama 2017]; 13.4 mM-1 s-1 for maltose (pH 6.5, 30°C) [Okuyama 2017]; 48.1 mM-1 s-1 for nigerose (pH 6.5, 30°C) [Okuyama 2017]
Function in Schizosaccharomyces pombe: physiological function (glucosidase II plays a key role in glycoprotein biogenesis in the endoplasmic reticulum. It is responsible for the sequential removal of the two innermost glucose residues from the glycan, Glc3Man9GlcNAc2, transferred to Asn residues in proteins. The enzyme participates in the calnexin/calreticulin cycle, it removes the single glucose unit added to folding intermediates and misfolded glycoproteins by the UDP-Glc:glycoprotein glucosyltransferase) [Stigliano 2009]; the inability of beta-subunit MRH domain to efficiently recognize glucose eliminates the potential for the beta-subunit to compete with the catalytic alpha-subunit of GII for glucose present in arm A of the N-glycan, ligand binding structures, overview. Possible models for the influence of Trp409 in enzyme activity [Olson 2013]; physiological function (the enzyme is involved in quality control of glycoprotein folding in the endoplasmic reticulum, overview) [Olson 2013]
Expression in Schizosaccharomyces pombe: down-regulated (in live Schizosaccharomyces pombe cells, a decrease in the number of mannoses in the glycan results in decreased glucosidase II activity) [Stigliano 2011]
Localisation in Schizosaccharomyces pombe: endoplasmic reticulum membrane [Stigliano 2009]; endoplasmic reticulum [Stigliano 2011, Olson 2013]; the enzyme contains a signal peptide (first 23 amino acids) sequence [Olson 2013]
Variants in Schizosaccharomyces pombe: E457Q (site-directed mutagenesis) [Stigliano 2009]; construction of alpha or beta-subunit deletion mutant strains, disruption of subunit GIIalpha leads to complete loss of enzyme activity, while in the absence of GIIbeta, the catalytic subunit GIIalpha of Schizosaccharomyces pombe folds to an active conformation able to hydrolyze 4-nitrophenyl alpha-D-glucopyranoside, phenotypes, overview [Stigliano 2009]; Q408E (site-directed mutagenesis) [Stigliano 2009]; R438K (site-directed mutagenesis) [Stigliano 2009]; Y463F (site-directed mutagenesis) [Stigliano 2009]; E114A (inactive towards Glc1Man9GlcNAc2) [Stigliano 2011]; E73A (inactive towards Glc1Man9GlcNAc2) [Stigliano 2011]; W409A (site-directed mutagenesis of the beta subunit MRH domain, the mutant shows altered ligand binding activity compared to the wild-type beta-subunit) [Olson 2013]; W409F (site-directed mutagenesis of the beta subunit MRH domain, the mutant shows altered ligand binding activity compared to the wild-type beta-subunit) [Olson 2013]; mutations of the primary binding pocket residues and adjacent W409, all inhibit the activity of GII both in vitro and in vivo, they do not cause a significant change in the overall fold of the GII beta subunit mannose 6-phosphate receptor homology domain but impact locally the stability of the binding pocket [Olson 2015]; W409A (mutation substantially decreases GII activity) [Olson 2015]; Y372A (mutation of Y372 substantially decreases GII activity) [Olson 2015]; Y372F (mutation of Y372 substantially decreases GII activity) [Olson 2015]
Subunits in Schizosaccharomyces pombe: dimer [D'Alessio 1996]; heterodimer (the enzyme is a heterodimer whose alpha-subunit GIIalpha bears the glycosyl hydrolase active site, whereas its beta-subunit GIIbeta is involved in GIIbeta endoplasmic reticulum retention and folding, but does not efficiently deglucosylate the physiological substrates Glc2Man9GlcNAc2 and GlcMan9GlcNAc2. GIIbeta is required for an efficient in vitro glucose trimming from G2M9 and G1M9, and processing of both middle and innermost glucoses) [Stigliano 2009]; the interaction of the mannose 6-phosphate receptor homologous domain present in GIIbeta with mannoses in the B and/or C arms of the glycans mediates glycan hydrolysis enhancement [Stigliano 2009]; heterodimer (the alpha subunit bears the active site, and the beta subunit modulates the subunit alpha activity through its C-terminal mannose 6-phosphate receptor homologous domain) [Stigliano 2011]
pH optimum in Schizosaccharomyces pombe: 7.2 (assay at) [Stigliano 2009]; 6.5 [Okuyama 2017]
Temperature optimum in Schizosaccharomyces pombe: 37 °C (assay at) [Stigliano 2009]
pH stability in Schizosaccharomyces pombe: 6.2-9.1 [Okuyama 2017]
Thermal stability in Schizosaccharomyces pombe: 40 °C (stable up to) [Okuyama 2017]; 55 °C (complete inactivation) [Okuyama 2017]
Storage in Schizosaccharomyces pombe: 4°C, 2 days, more than 60% loss of activity, presence of 10% v/v glycerol prevents this loss [Okuyama 2017]
Crystal structure in Schizosaccharomyces pombe: mannose 6-phosphate receptor homology domain of GII beta subunit bound to mannose, to 1.6 A resolution. No major difference in the overall fold of ligand-bound and unbound structures, but a repositioning of side chains throughout the binding pocket, including Y372 [Olson 2015]
Cloning in Schizosaccharomyces pombe: expression in Escherichia coli [D'Alessio 1996, Olson 2015, Okuyama 2017]; cloning of alpha- and beta-subunits and expression in Escherichia coli strains DH5alpha and JA226 [Stigliano 2009]; beta-subunit, DNA and amino acid sequence determination and analysis, recombinant expression as His-tagged protein in Escherichia coli strain BL21(pREP4) [Olson 2013]
Purification in Schizosaccharomyces pombe: recombinant His-tagged beta-subunit by immobilized metal affinity chromatography from Escherichia coli strain BL21(pREP4) [Olson 2013]
Names used in Schizosaccharomyces pombe: glucosidase II [Stigliano 2009, Stigliano 2011, Olson 2013]; GII [Stigliano 2011]; GTB1 [Olson 2015]; GLS2 [Okuyama 2017]; SPAC1002.03c [Okuyama 2017]

References:
[Strous 1987] Strous, G.J.; Van Kerkhof, P.; Brok, R.; Roth, J.; Brada, D. Glucosidase II, a protein of the endoplasmic reticulum with high mannose oligosaccharide chains and a rapid turnover (1987), J. Biol. Chem., 262, 3620-3625.
[Hino 1985] Hino, Y.; Rothman, J.E. Glucosidase II, a glycoprotein of the endoplasmic reticulum membrane. Proteolytic cleavage into enzymatically active fragments (1985), Biochemistry, 24, 800-805.
[Burns 1982] Burns, D.M.; Touster, O. Purification and characterization of glucosidase II, an endoplasmic reticulum hydrolase involved in glycoprotein biosynthesis (1982), J. Biol. Chem., 257, 9991-10000.
[Grinna 1980] Grinna, L.S.; Robbins, P.W. Substrate specificities of rat liver microsomal glucosidases which process glycoproteins (1980), J. Biol. Chem., 255, 2255-2258.
[Alonso 1993a] Alonso, J.F.; Santa-Cecilia, A.; Calvo, P. Effect of bromoconduritol on glucosidase II from rat liver, a new kinetic model for the binding and hydrolysis of the substrate (1993), Eur. J. Biochem., 215, 37-42.
[D'Alessio 1996] D'Alessio, C.; FernÓndez, F.; Trombetta, E.S.; Parodi, A.J. Genetic evidence for the heterodimeric structure of glucosidase II: the effect of disrupting the subunit-encoding genes on glycoprotein folding (1996), J. Biol. Chem., 274, 25899-25905.
[Santa-Cecilia 1991] Santa-Cecilia, A.; Alonso, J.F.; Calvo, P. Glucosidase II from control and ethanol-treated rats: purification and properties (1991), Biol. Chem., 372, 373-380.
[Alonso 1993b] Alonso, J.F.; Santa-Cecilia, A.; Chinchetru, M.A.; Calvo, P. Characterization of the maltase activity of glucosidase II from rat liver: kinetic model (1993), Biol. Chem., 374, 977-982.
[Takeuchi 1990] Takeuchi, M.; Kamata, K.; Yoshida, M.; Kameda, Y.; Matsui, K. Inhibitory effect of pseudo-aminosugars on oligosaccharide glucosidases I and II and on lysosomal alpha-glucosidase from rat liver (1990), J. Biochem., 108, 42-46.
[Alonso 1991] Alonso, J.F.; Santa-Cecilia, A.; Calvo, P. Glucosidase II from rat liver microsomes: kinetic model for binding and hydrolysis (1991), Biochem. J., 278, 721-727.
[Roth 2003] Roth, J.; Ziak, M.; Zuber, C. The role of glucosidase II and endomannosidase in glucose trimming of asparagine-linked oligosaccharides (2003), Biochimie, 85, 287-294.
[Trombetta 2001] Trombetta, E.S.; Fleming, K.G.; Helenius, A. Quaternary and domain structure of glycoprotein processing glucosidase II (2001), Biochemistry, 40, 10717-10722.
[Hirano 2000] Hirano, K.; Ziak, M.; Kamoshita, K.; Sukenaga, Y.; Kametani, S.; Shiga, Y.; Roth, J.; Akanuma, H. N-linked oligosaccharide processing enzyme glucosidase II produces 1,5-anhydrofructose as a side product (2000), Glycobiology, 10, 1283-1289.
[Hakamata 2004] Hakamata, W.; Muroi, M.; Nishio, T.; Oku, T.; Takatsuki, A. Recognition properties of processing alpha-glucosidase I and alpha-glucosidase II (2004), J. Carbohydr. Chem., 23, 27-39.
[Gamberucci 2006] Gamberucci, A.; Konta, L.; Colucci, A.; Giunti, R.; Magyar, J.E.; Mandl, J.; Banhegyi, G.; Benedetti, A.; Csala, M. Green tea flavonols inhibit glucosidase II (2006), Biochem. Pharmacol., 72, 640-646.
[Totani 2008] Totani, K.; Ihara, Y.; Matsuo, I.; Ito, Y. Effects of macromolecular crowding on glycoprotein processing enzymes (2008), J. Am. Chem. Soc., 130, 2101-2107.
[Totani 2006] Totani, K.; Ihara, Y.; Matsuo, I.; Ito, Y. Substrate specificity analysis of endoplasmic reticulum glucosidase II using synthetic high mannose-type glycans (2006), J. Biol. Chem., 281, 31502-31508.
[Bosis 2008] Bosis, E.; Nachliel, E.; Cohen, T.; Takeda, Y.; Ito, Y.; Bar-Nun, S.; Gutman, M. Endoplasmic Reticulum Glucosidase II is inhibited by its end products (2008), Biochemistry, 47, 10970-10980.
[Stigliano 2009] Stigliano, I.D.; Caramelo, J.J.; Labriola, C.A.; Parodi, A.J.; DAlessio, C. Glucosidase II beta subunit modulates N-glycan trimming in fission yeasts and mammals (2009), Mol. Biol. Cell, 20, 3974-3984.
[Miyagawa 2010] Miyagawa, A.; Totani, K.; Matsuo, I.; Ito, Y. Promiscuous activity of ER glucosidase II discovered through donor specificity analysis of UGGT (2010), Biochem. Biophys. Res. Commun., 403, 322-328.
[Takeda 2010a] Takeda, Y.; Totani, K.; Matsuo, I.; Ito, Y. The action of bromoconduritol on ER glucosidase II (2010), Bioorg. Med. Chem. Lett., 20, 5357-5359.
[Stigliano 2011] Stigliano, I.D.; Alculumbre, S.G.; Labriola, C.A.; Parodi, A.J.; DAlessio, C. Glucosidase II and N-glycan mannose content regulate the half-lives of monoglucosylated species in vivo (2011), Mol. Biol. Cell, 22, 1810-1823.
[Olson 2013] Olson, L.J.; Orsi, R.; Alculumbre, S.G.; Peterson, F.C.; Stigliano, I.D.; Parodi, A.J.; DAlessio, C.; Dahms, N.M. Structure of the lectin mannose 6-phosphate receptor homology (MRH) domain of glucosidase II, an enzyme that regulates glycoprotein folding quality control in the endoplasmic reticulum (2013), J. Biol. Chem., 288, 16460-16475.
[Ziak 2001] Ziak, M.; Meier, M.; Etter, K.; Roth, J. Two isoforms of trimming glucosidase II exist in mammalian tissues and cell lines but not in yeast and insect cells (2001), Biochem. Biophys. Res. Commun., 280, 363-367 .
[Olson 2015] Olson, L.; Orsi, R.; Peterson, F.; Parodi, A.; Kim, J.; DAlessio, C.; Dahms, N. Crystal structure and functional analyses of the lectin domain of glucosidase II insights into oligomannose recognition (2015), Biochemistry, 54, 4097-4111 .
[Takeda 2010b] Takeda, Y.; Totani, K.; Matsuo, I.; Ito, Y. The action of bromoconduritol on ER glucosidase II (2010), Bioorg. Med. Chem. Lett., 20, 5357-5359 .
[Cumpstey 2011] Cumpstey, I.; Ramstadius, C.; Eszter Borbas, K.; Alonzi, D.; Butters, T. Synthesis and alpha-glucosidase II inhibitory activity of valienamine pseudodisaccharides relevant to N-glycan biosynthesis (2011), Bioorg. Med. Chem. Lett., 21, 5219-5223 .
[Okuyama 2017] Okuyama, M.; Miyamoto, M.; Matsuo, I.; Iwamoto, S.; Serizawa, R.; Tanuma, M.; Ma, M.; Klahan, P.; Kumagai, Y.; Tagami, T.; Kimura, A. Substrate recognition of the catalytic alpha-subunit of glucosidase II from Schizosaccharomyces pombe (2017), Biosci. Biotechnol. Biochem., 81, 1503-1511 .